Immune-targeted therapeutics and mechanisms of action investigated in major depressive disorder
Immune targets for therapeutic development in depression: towards precision medicine. Wayne C. Drevets, et al. Nat Rev Drug Discov. 2022;21(3):224-244. PMC8763135, F3

a | Anti-cytokine and cytokine receptor antibodies. b | Nonsteroidal anti-inflammatory drugs (NSAIDS) targeting cyclooxygenase 1 (COX1) and/or COX2. c | Minocycline exhibits indirect effects on multiple components of the kynurenine pathway and is hypothesized to induce a neuroprotective effect. d | P2X7, an ion channel on the surface of glial and neuronal cells, is opened by high concentrations of ATP, leading to activation of the NOD-, LRR- and pyrin domain-containing 3 (NLRP3) inflammasome and release of IL-1β. This pro-inflammatory signalling pathway is blocked by JNJ-54175446, an antagonist of the P2X7 receptor, and could also theoretically be blocked by an NLRP3 inflammasome inhibitor. BMP, bone morphogenic protein; IDO, indoleamine 2,3-dioxygenase; IL-6R, interleukin-6 receptor; KAT, kynurenine aminotransferase; KMO, kynurenine 3-monooxygenase; NMDAR, N-methyl-D-aspartate receptor; PGE2, prostaglandin E2; PGI2, prostaglandin I2; ROS, reactive oxygen species; TNF, tumour necrosis factor; TXA2, thromboxane A2.

Possible Homo sapiens genes, matched automatically to the figure's text: IL6R, KMO, MT-CO1, MT-CO2, NLRP3, IL18
